Organism: Pseudomonas aeruginosa PAO1
Source: PAMDB

Proteins
probable NADH-ubiquinone/plastoquinone oxidoreductase (PA1883); NADH-quinone oxidoreductase subunit B (nuoB, PA2638); NADH-quinone oxidoreductase subunit C/D (nuoC, PA2639); NADH-quinone oxidoreductase subunit H (nuoH, PA2643); NADH-quinone oxidoreductase subunit I (nuoI, PA2644); NADH-quinone oxidoreductase subunit K (nuoK, PA2646); Periplasmic nitrate reductase (napA, PA1174)

Metabolites
NADH; Water; Nitrite; Nitrate; Hydrogen Ion; NAD

Pathway: nitrate reduction VIII